Text mining of the figure suggests these Homo sapiens genes: EGFR, LRP5, LRP6, GRB2, PTEN, AXIN1, AXIN2, STAT3, CTNNB1, MTOR, FBXW7, MST1, MYC, JUN, WWC3, LATS1, EP300, CREBBP

Caption: Main signaling pathways disregulated in HNC at the genomic or transcriptional level. Black arrow-ended lines indicate activation and red bar-ended lines indicate inhibition. RAS–RAF–MEK–ERK (A, B) and PIK3–AKT–mTOR (C) signaling pathways are involved in promoting cell survival and proliferation (D), antagonistically to the WNT pathway (E), in which AXN1/2 blocks beta-catenin activity. By enhancing JAK/STAT signaling (F), VEGF proteins (G), the main angiogenic molecules, are activated. Alternatively, VEGF expression is also modulated by hypoxia-induced factor 1A (H). Frequently reported in HNCs, angiogenesis builds the vasculature through which the tumors are supplied with oxygen and allows their progression and a worse prognosis. On the other hand, the NOTCH signalling pathway is involved in cell growth and evasion of apoptosis (I). Very important in the control of tumour processes in head and neck cancers is the Hippo pathway (J), which, when activated, phosphorylates YAP/TAZ, causing its intracytoplasmic sequestration and degradation, preventing its translocation to the nucleus and activation of TEAD. TEAD activation leads to cell proliferation. For further details, please see the text.
Paper: Molecular pathways and targeted therapies in head and neck cancers pathogenesis. Marian Constantin, et al. Front Oncol. 2024;14:1373821. PMC11215092, F1
Pathway figure: Molecular pathways and targeted therapies in head and neck cancers pathogenesis
